MNXR103019: Phospholipase A2 (18:1(11Z)/18:4(5Z,9Z,12Z,15Z))

Reaction: Coniferonic acid (18:4(5Z,9Z,12Z,15Z)) + 1-Acyl-sn-glycero-3-phosphoethanolamine (18:1(11Z)) = Phosphatidylethanolamine (18:1(11Z)/18:4(5Z,9Z,12Z,15Z)) + H2O
Not balanced or not checked.
Compounds:
- Coniferonic acid (18:4(5Z,9Z,12Z,15Z)) (MNXM145806; biggM:ca)
- 1-Acyl-sn-glycero-3-phosphoethanolamine (18:1(11Z)) (MNXM145879; biggM:1agpe18111Z)
- Phosphatidylethanolamine (18:1(11Z)/18:4(5Z,9Z,12Z,15Z)) (MNXM146215; biggM:pe18111Z1845Z9Z12Z15Z)
- H2O (WATER; mnx:WATER), H2O, charge 0, SMILES [H]O[H]

The same reaction in each source database:
- BiGG PLPSA218111Z1845Z9Z12Z15Z (Phospholipase A2 (18:1(11Z)/18:4(5Z,9Z,12Z,15Z))): 1-Acyl-sn-glycero-3-phosphoethanolamine (18:1(11Z)) + Coniferonic acid (18:4(5Z,9Z,12Z,15Z)) = H2O H2O + Phosphatidylethanolamine (18:1(11Z)/18:4(5Z,9Z,12Z,15Z))
- ModelSEED rxn35190 (phospholipase A2 (18:1(11Z)/18:4(5Z,9Z,12Z,15Z)); R_PLPSA218111Z1845Z9Z12Z15Z): H2O + phosphatidylethanolamine (18:1(11Z)/18:4(5Z,9Z,12Z,15Z)) = 1-Acyl-sn-glycero-3-phosphoethanolamine (18:1(11Z)) + coniferonic acid (18:4(5Z,9Z,12Z,15Z))
